Pathway: trehalose biosynthesis
Organism: Escherichia coli O6:K15:H31 (strain 536 / UPEC)

Class: Glycan biosynthesis

Member: Trehalose-6-phosphate synthase, gene otsA (ECP_1838), UniProt Q0TGU0, EC 2.4.1.15
  D-glucose 6-phosphate + UDP-alpha-D-glucose = alpha,alpha-trehalose 6-phosphate + UDP + H(+) [RHEA:18889]
  Evidence for the pathway: by similarity
